# Enavogliflozin (INN)
KEGG drug D13015

Properties:
  Formula: C24H27ClO6
  Exact mass: 446.1496
  Mol weight: 446.92

Efficacy:
  Antidiabetic, SGLT-2 inhibitor

Targets:
  SLC5A2 (SGLT2)

Class:
  Antidiabetic agent
  DG02044  Hypoglycemic agent
  DG01794  SGLT2 inhibitor

Classification:
  Anatomical Therapeutic Chemical (ATC) classification > A ALIMENTARY TRACT AND METABOLISM > A10 DRUGS USED IN DIABETES > A10B BLOOD GLUCOSE LOWERING DRUGS, EXCL. INSULINS > A10BK Sodium-glucose co-transporter 2 (SGLT2) inhibitors > A10BK09 Enavogliflozin
  Drug groups > Antidiabetic agent > DG02044  Hypoglycemic agent > DG01794  SGLT2 inhibitor
  Target-based classification of drugs > Transporters > Solute carrier family > SLC5 > SLC5A2 (SGLT2)

Comment:
  ATC code: A10BK09

Cross-references:
  CAS: 1415472-28-4
  PubChem: 505028112
